L-proline degradation into L-glutamate in Bacillus thuringiensis subsp. konkukian (strain 97-27)

Class: Amino-acid degradation

Sub-pathway: L-glutamate from L-proline
Step 2 of 2: 1-pyrroline-5-carboxylate dehydrogenase, gene rocA (BT9727_0279), UniProt Q6HP91, EC 1.2.1.88
  L-glutamate 5-semialdehyde + NAD(+) + H2O = L-glutamate + NADH + 2 H(+) [RHEA:30235]
  Evidence for the pathway: by sequence model
